# CblR regulon

Organism: Halomicrobium mukohataei DSM 12286
Source: RegPrecise 3
Regulator type: Transcription factor
Size: 31 genes in 10 operons
Method: comparative genomics reconstruction; positions are relative to the first gene's start codon

Regulated operons:
- cbiD-II. Sites: ATAGCAAGCACAATTGGTGT at -56 (score 4.7); AGTACAACTACACTTGTACC at -36 (score 5). Genes: cbiD-II (Hmuk_1856): B12 biosynthesis-related protein, possible CbiD equivalent.
- btuC-btuD. Site: ATCCCAACTGTGGTTGGAAC at -21 (score 4.1). Genes: btuC (Hmuk_2792): Vitamin B12 ABC transporter, permease component BtuC; btuD (Hmuk_2793): Vitamin B12 ABC transporter, ATPase component BtuD.
- nrdR-nrdB2-nrdA2. Site: TAATCAAGTCTAATTGTACT at -136 (score 4.9). Genes: nrdR (Hmuk_3351): Ribonucleotide reductase transcriptional regulator NrdR; nrdB2 (Hmuk_3350): Ribonucleotide reductase of class Ia (aerobic), beta subunit (EC 1.17.4.1); nrdA2 (Hmuk_3349): Ribonucleotide reductase of class Ia (aerobic), alpha subunit (EC 1.17.4.1).
- cbtA-cbiX_2. Site: TTTACAATCTAGTTTGTACT at -229 (score 4.7). Genes: cbtA (Hmuk_1862): Predicted cobalt transporter CbtA; cbiX_2 (Hmuk_1863): conserved cobalamin cluster protein CbiX 2 (probable ferredoxin-like iron-sulfur protein).
- cbtB. Site: TTTACAATCTAGTTTGTACT at -38 (score 4.7). Genes: cbtB (Hmuk_1861): Cobalt transporter subunit CbtB, putative.
- chlID. Site: AATACAAGCATGATTGATTT at -9 (score 5.5). Genes: chlID (Hmuk_1860): ChlI component of cobalt chelatase involved in B12 biosynthesis / ChlD component of cobalt chelatase involved in B12 biosynthesis.
- VNG1577C-cbiB-cobS-cobY-cobD-cbiZ-btuR. Site: AGTTCAAGTGTGCTTGCGGT at -32 (score 4.6). Genes: VNG1577C (Hmuk_0145): conserved cobalamine operon protein, HAD family hydrolase; cbiB (Hmuk_0144): Adenosylcobinamide-phosphate synthase; cobS (Hmuk_0143): Cobalamin synthase; cobY (Hmuk_0142): Predicted adenosylcobinamide-phosphate guanylyltransferase CobY (EC 2.7.7.62); cobD (Hmuk_0141): L-threonine 3-O-phosphate decarboxylase (EC 4.1.1.81); cbiZ (Hmuk_0140): Adenosylcobinamide amidohydrolase (EC 3.5.1.90); btuR (Hmuk_0139): Cob(I)alamin adenosyltransferase (EC 2.5.1.17).
- cbiT-cbiL-cbiF-cbiG-cbiH-cbiH-VNG1558H-VNG1559H-cbiK-VNG1562H. Site: AAAACAACCAAAATTGTTTT at -46 (score 5.7). Genes: cbiT (Hmuk_1874): Cobalt-precorrin-6y C15-methyltransferase [decarboxylating] (EC 2.1.1.-); cbiL (Hmuk_1873): Cobalt-precorrin-2 C20-methyltransferase (EC 2.1.1.130); cbiF (Hmuk_1872): Cobalt-precorrin-4 C11-methyltransferase (EC 2.1.1.133); cbiG (Hmuk_1871): Cobalamin biosynthesis protein CbiG; cbiH (Hmuk_1870): Cobalt-precorrin-3b C17-methyltransferase; cbiH (Hmuk_1869): Cobalt-precorrin-3b C17-methyltransferase; VNG1558H (Hmuk_1868): conserved cobalamin operon protein; VNG1559H (Hmuk_1867): conserved cobalamin operon protein; cbiK (Hmuk_1866): Sirohydrochlorin cobaltochelatase (EC 4.99.1.3) / Putative 2Fe-2S ferredoxin CbiW involved in B12 biosynthesis; VNG1562H (Hmuk_1865): conserved cobalamin operon protein.
- btuF. Site: GTTCCAACCACAGTTGGGAT at -60 (score 4.1). Genes: btuF (Hmuk_2791): Vitamin B12 ABC transporter, B12-binding component BtuF.
- cobN-cbiC-cbiJ. Site: AAATCAATCATGCTTGTATT at -45 (score 5.5). Genes: cobN (Hmuk_1859): CobN component of cobalt chelatase involved in B12 biosynthesis; cbiC (Hmuk_1858): Cobalt-precorrin-8x methylmutase (EC 5.4.1.2); cbiJ (Hmuk_1857): Cobalt-precorrin-6y C5-methyltransferase (EC 2.1.1.-).

Biological process: Cobalamin biosynthesis
Regulog: CblR - Halobacteriales
